PAAF1 (Homo sapiens): relations recorded in Comparative Toxicogenomics Database

PAAF1 is affected by (-)-epigallocatechin 3-gallate [PMID 22079256]; 2-methylcholine [PMID 21179406]; aflatoxin B1 [PMID 30157460]; bisphenol A [PMID 25047013]; copper(II) sulfate [PMID 19549813]; dicrotophos [PMID 28302478]; ethanol [PMID 29432896]; methylmercury chloride [PMID 28001369]; potassium chromate [PMID 22079256]; urethane [PMID 28818685]; valproic acid [PMID 23179753].